Ctdsp2 (MGI:MGI:1098748)
GO-CAM causal activity model. Organism: Mus musculus.

Annotated activities:
- Ctdsp2 acts causally upstream of or within negative regulation of protein phosphorylation (input Rb1) [PMID 22210897]
- Ctdsp2 acts causally upstream of or within negative regulation of G1/S transition of mitotic cell cycle [PMID 22210897]
Other statements:
- Ctdsp2 has no recorded location [GO_REF:0000015]